RHEA:19081: haloalkane dehalogenase

Enzyme classification: EC 3.8.1.5, haloalkane dehalogenase
Equation: 1-haloalkane + H2O = a halide anion + a primary alcohol + H(+)
Left side:
- 1-haloalkane: CHEBI:18060; formula CH2RX, charge 0; SMILES *C*
- H2O [water]: CHEBI:15377; formula H2O, charge 0; SMILES O
Right side:
- a halide anion [halide anion]: CHEBI:16042; formula X, charge -1; SMILES [*-]
- a primary alcohol [primary alcohol]: CHEBI:15734; formula CH3OR, charge 0; SMILES *CO
- H(+) [hydron]: CHEBI:15378; formula H, charge 1; SMILES [H+]
Reaction SMILES (left to right): *C*.[H]O[H]>>[*-].*C([H])([H])O.[H+]
Status: approved, chemically balanced.
Gene Ontology function: GO:0018786 haloalkane dehalogenase activity
Cross-references: MetaCyc HALOALKANE-DEHALOGENASE-RXN; KEGG R02337
General form of 9 reaction(s):
- 1,2-dichloroethane + H2O = 2-chloroethanol + chloride + H(+) (RHEA:25185)
- chloromethane + H2O = methanol + chloride + H(+) (RHEA:67720)
- 1,3-dichloropropane + H2O = 3-chloropropanol + chloride + H(+) (RHEA:87731)
- 1,2-dibromoethane + H2O = 2-bromoethanol + bromide + H(+) (RHEA:87735)
- 1-chloropropane + H2O = 1-propanol + chloride + H(+) (RHEA:89467)
- 1-chlorobutane + H2O = butan-1-ol + chloride + H(+) (RHEA:89471)
- bromoethane + H2O = ethanol + bromide + H(+) (RHEA:89475)
- 1-bromopropane + H2O = 1-propanol + bromide + H(+) (RHEA:89479)
- chloroethane + H2O = ethanol + chloride + H(+) (RHEA:89483)

Enzymes curated in Swiss-Prot (33 proteins, 27 organisms):
- Pseudomonas pavonaceae: dhaA, Haloalkane dehalogenase (P0A3G4; experimental; PMID:9687453)
- Sphingobium indicum (strain DSM 16413 / CCM 7287 / MTCC 6362 / UT26 / NBRC 101211 / UT26S) (Sphingobium japonicum): linB, Haloalkane dehalogenase (D4Z2G1; experimental; PMID:10100638, PMID:9293022)
- Agrobacterium fabrum (strain C58 / ATCC 33970) (Agrobacterium tumefaciens (strain C58)): dhaA, Haloalkane dehalogenase (Q8U671; by sequence model)
- Bradyrhizobium diazoefficiens (strain JCM 10833 / BCRC 13528 / IAM 13628 / NBRC 14792 / USDA 110): dhaA, Haloalkane dehalogenase (P59337; by sequence model)
- Caulobacter sp. (strain K31): dhmA, Haloalkane dehalogenase (B0SY51; by sequence model)
- Caulobacter vibrioides (strain ATCC 19089 / CIP 103742 / CB 15) (Caulobacter crescentus): dhmA, Haloalkane dehalogenase (Q9A919; by sequence model)
- Caulobacter vibrioides (strain NA1000 / CB15N) (Caulobacter crescentus): dhmA, Haloalkane dehalogenase (B8H3S9; by sequence model)
- Mesorhizobium japonicum (strain LMG 29417 / CECT 9101 / MAFF 303099) (Mesorhizobium loti (strain MAFF 303099)): dhaA, Haloalkane dehalogenase (Q98C03; by sequence model)
- Mycobacterium avium: dhmA, Haloalkane dehalogenase (Q93K00)
- Mycobacterium bovis (strain ATCC BAA-935 / AF2122/97): dhmA1, Haloalkane dehalogenase 1 (P64302); dhmA2, Haloalkane dehalogenase 2 (P64304); dhaA, Haloalkane dehalogenase (Q9XB14; by sequence model)
- Mycobacterium bovis (strain BCG / Pasteur 1173P2): dhaA, Haloalkane dehalogenase (A1KLS7; by sequence model)
- Mycobacterium bovis (strain BCG / Tokyo 172 / ATCC 35737 / TMC 1019): dhaA, Haloalkane dehalogenase (C1AF48; by sequence model)
- Mycobacterium marinum (strain ATCC BAA-535 / M): dhmA, Haloalkane dehalogenase (B2HJU9; by sequence model)
- Mycobacterium sp. (strain GP1): dhaAF, Haloalkane dehalogenase (Q9ZER0)
- Mycobacterium tuberculosis (strain ATCC 25177 / H37Ra): dhaA, Haloalkane dehalogenase (A5U5S9; by sequence model)
- Mycobacterium tuberculosis (strain ATCC 25618 / H37Rv): dhaA, Haloalkane dehalogenase 3 (P9WMR9); dhmA2, Haloalkane dehalogenase 2 (P9WMS1); dhmA1, Haloalkane dehalogenase 1 (P9WMS3)
- Mycobacterium tuberculosis (strain CDC 1551 / Oshkosh): dhaA, Haloalkane dehalogenase 3 (P9WMR8); dhmA2, Haloalkane dehalogenase 2 (P9WMS0); dhmA1, Haloalkane dehalogenase 1 (P9WMS2)
- Mycolicibacterium paratuberculosis (strain ATCC BAA-968 / K-10) (Mycobacterium paratuberculosis): dhmA, Haloalkane dehalogenase (Q73Y99; by sequence model)
- Mycolicibacterium smegmatis (strain ATCC 700084 / mc(2)155) (Mycobacterium smegmatis): dhaA, Haloalkane dehalogenase (Q938B4; by sequence model)
- Phenylobacterium zucineum (strain HLK1): dhmA, Haloalkane dehalogenase (B4RF90; by sequence model)
- Psychrobacter cryohalolentis (strain ATCC BAA-1226 / DSM 17306 / VKM B-2378 / K5): dhmA, Haloalkane dehalogenase (Q1QBB9; by sequence model)
- Rhodococcus rhodochrous: dhaA, Haloalkane dehalogenase (P0A3G2)
- Rhodococcus sp: dhaA, Haloalkane dehalogenase (P0A3G3)
- Rhodococcus sp. (strain TDTM0003): dhaA, Haloalkane dehalogenase (P59336)
- Sphingobium indicum (strain DSM 16412 / CCM 7286 / MTCC 6364 / B90A): linB, Haloalkane dehalogenase (A0A1L5BTC1; by sequence model)
- Xanthobacter autotrophicus: dhlA, Haloalkane dehalogenase (P22643)
- Xanthobacter flavus: dhlA, Haloalkane dehalogenase (Q6Q3H0)

Literature: PMID:7705355, PMID:8515812, PMID:9687453, PMID:3624201, PMID:3667524, PMID:4019411
